MNXR100267: Glycogen phosphorylase (amyls -> glc-D)

Reaction: Glycogen, structure 3 (glycogenin-7[1,4-Glc]) (MNXM11715) + 7 phosphate (MNXM9) = 7 D-glucopyranose 1-phosphate (MNXM1364212) + Tyr-194 of apo-glycogenin
Not balanced or not checked.
Compounds:
- Glycogen, structure 3 (glycogenin-7[1,4-Glc]) (MNXM11715; biggM:glygn3)
- phosphate (MNXM9; chebi:43474), HO4P, charge -2, SMILES [H]OP(=O)([O-])[O-]
- D-glucopyranose 1-phosphate (MNXM1364212; chebi:57629), C6H11O9P, charge -2, SMILES O=P([O-])([O-])OC1O[C@H](CO)[C@@H](O)[C@H](O)[C@H]1O
- Tyr-194 of apo-glycogenin (named as in the source reaction)

The same reaction in each source database:
- BiGG GLPASE2a (Glycogen phosphorylase (amyls -> glc-D)): 7 D-Glucose 1-phosphate + Tyr-194 of apo-glycogenin protein (primer for glycogen synthesis) = 7 Phosphate + Glycogen, structure 3 (glycogenin-7[1,4-Glc])
